artemisinic aldehyde Delta11(13)-reductase
KEGG ortholog K21838
Symbol: DBR2
EC: 1.3.1.92

[Functional classification]
KEGG Orthology (KO) > Not Included in Pathway or Brite > Unclassified: metabolism > Enzymes with EC numbers
Enzymes > 1. Oxidoreductases > 1.3  Acting on the CH-CH group of donors > 1.3.1  With NAD+ or NADP+ as acceptor > 1.3.1.92  artemisinic aldehyde Delta11(13)-reductase

[References]
Zhang Y et al. The molecular cloning of artemisinic aldehyde Delta11(13) reductase and its role in glandular trichome-dependent biosynthesis of artemisinin in Artemisia annua. J Biol Chem 283:21501-8 (2008) doi:10.1074/jbc.M803090200
